Pathway figure: Metabolic pathway GABA production (Adapted from [18,46])
Paper: Contributions of Gamma-Aminobutyric Acid (GABA) Produced by Lactic Acid Bacteria on Food Quality and Human Health: Current Applications and Future Prospects. Mehmet Arif Icer, et al. Foods. 2024 Aug;13(15). PMC11311711, F1
Possible Homo sapiens genes, matched automatically to the figure's text: PDP1, DLAT, DLD, PDHA1, PDHA2, PDHB, PDHX, BRCA2, FANCD2, PSEN1, ATP8A2, ADO, GLUD1, UGDH, H6PD, CRYL1, ALDH5A1, GAD1, GAD2, ABAT

Caption: Metabolic pathway GABA production (Adapted from [18,46]). Abbreviations: PDH, pyruvate dehydrogenase; GDH, glutamate dehydrogenase; GAD, glutamate decarboxylase; GABA-T, GABA transaminase; SSADH, succinic semialdehyde dehydrogenase
